One subsystem of Zhuang2011 - Ecoli FBA with membrane economics (BioModels MODEL1105030000), a genome-scale metabolic model of Escherichia coli: 44 reactions and 39 genes.

1. acetylornithine deacetylase, EC 3.5.1.14, 3.5.1.16
   N2-Acetyl-L-ornithine + H2O => Acetate + Ornithine  (cytoplasm)
   Genes: argE [b3957]

2. ornithine carbamoyltransferase, EC 2.1.3.3
   Carbamoyl-phosphate + Ornithine <=> L-Citrulline + H + Phosphate  (cytoplasm)
   Genes: argI [b4254] or argF [b0273]

3. argininosuccinate synthase, EC 6.3.4.5
   L-Aspartate + ATP + L-Citrulline => AMP + N-omega--L-Arginino-succinate + H + Diphosphate  (cytoplasm)
   Genes: argG [b3172]

4. argininosuccinate lyase, EC 4.3.2.1
   N-omega--L-Arginino-succinate <=> L-Arginine + Fumarate  (cytoplasm)
   Genes: argH [b3960]

5. arginine decarboxylase, EC 4.1.1.19
   L-Arginine + H => Agmatine + CO2  (cytoplasm)
   Genes: adiA [b4117]

6. agmatinase, EC 3.5.3.11
   Agmatine + H2O => Putrescine + Urea  (cytoplasm)
   Genes: speB [b2937]

7. Putrescine Transaminase, EC 2.6.1.29, 2.6.1.82
   2-Oxoglutarate + Putrescine => 4-Aminobutanal + L-Glutamate  (cytoplasm)
   Genes: patA [b3073]

8. Aminobutyraldehyde dehydrogenase, EC 1.2.1.-, 1.2.1.19, 1.2.1.3
   4-Aminobutanal + H2O + Nicotinamide-adenine-dinucleotide => 4-Aminobutanoate + 2 H + Nicotinamide-adenine-dinucleotide--reduced  (cytoplasm)
   Genes: patD [b1444]

9. 4 aminobutyrate transaminase, EC 2.6.1.19
   4-Aminobutanoate + 2-Oxoglutarate => L-Glutamate + Succinic-semialdehyde  (cytoplasm)
   Genes: gabT [b2662] or puuE [b1302]

10. N acetylglutamate synthase, EC 2.3.1.1
   Acetyl-CoA + L-Glutamate => N-Acetyl-L-glutamate + Coenzyme-A + H  (cytoplasm)
   Genes: argA [b2818]

11. acetylglutamate kinase, EC 2.7.2.8
   N-Acetyl-L-glutamate + ATP => N-Acetyl-L-glutamyl-5-phosphate + ADP  (cytoplasm)
   Genes: argB [b3959]

12. N acetyl g glutamyl phosphate reductase, EC 1.2.1.38
   N-Acetyl-L-glutamate-5-semialdehyde + Nicotinamide-adenine-dinucleotide-phosphate + Phosphate <=> N-Acetyl-L-glutamyl-5-phosphate + H + Nicotinamide-adenine-dinucleotide-phosphate--reduced  (cytoplasm)
   Genes: argC [b3958]

13. glutamate 5 semialdehyde dehydrogenase, EC 1.2.1.41
   L-Glutamate-5-phosphate + H + Nicotinamide-adenine-dinucleotide-phosphate--reduced => L-Glutamate-5-semialdehyde + Nicotinamide-adenine-dinucleotide-phosphate + Phosphate  (cytoplasm)
   Genes: proA [b0243]

14. L glutamate 5 semialdehyde dehydratase spontaneous
   L-Glutamate-5-semialdehyde => 1-Pyrroline-5-carboxylate + H2O + H  (cytoplasm)
   Genes: none (spontaneous)

15. 1 pyrroline 5 carboxylate dehydrogenase, EC 1.2.1.88, 1.5.1.12
   1-Pyrroline-5-carboxylate + 2 H2O + Nicotinamide-adenine-dinucleotide => L-Glutamate + H + Nicotinamide-adenine-dinucleotide--reduced  (cytoplasm)
   Genes: putA [b1014]

16. acetylornithine transaminase, EC 2.6.1.11
   N2-Acetyl-L-ornithine + 2-Oxoglutarate <=> N-Acetyl-L-glutamate-5-semialdehyde + L-Glutamate  (cytoplasm)
   Genes: argD [b3359] or astC [b1748]

17. N acetylornithine deacetylase
   N-Acetyl-L-glutamate-5-semialdehyde + H2O => Acetate + L-Glutamate-5-semialdehyde  (cytoplasm)
   Genes: argE [b3957]

18. glutamate 5 kinase, EC 2.7.2.11
   ATP + L-Glutamate => ADP + L-Glutamate-5-phosphate  (cytoplasm)
   Genes: proB [b0242]

19. 2 keto 4 methylthiobutyrate transamination, EC 2.6.1.5, 2.6.1.57
   2-keto-4-methylthiobutyrate + L-Glutamate => 2-Oxoglutarate + L-Methionine  (cytoplasm)

20. Succinylornithine transaminase, EC 2.6.1.81
   2-Oxoglutarate + N2-Succinyl-L-ornithine => L-Glutamate + N2-Succinyl-L-glutamate-5-semialdehyde  (cytoplasm)
   Genes: astC [b1748]

21. Succinylglutamic semialdehyde dehydrogenase, EC 1.2.1.71
   H2O + Nicotinamide-adenine-dinucleotide + N2-Succinyl-L-glutamate-5-semialdehyde => 2 H + Nicotinamide-adenine-dinucleotide--reduced + N2-Succinyl-L-glutamate  (cytoplasm)
   Genes: astD [b1746]

22. Succinylglutamate desuccinylase, EC 3.5.1.96
   H2O + N2-Succinyl-L-glutamate => L-Glutamate + Succinate  (cytoplasm)
   Genes: astE [b1744]

23. pyrroline 5 carboxylate reductase, EC 1.5.1.2
   1-Pyrroline-5-carboxylate + 2 H + Nicotinamide-adenine-dinucleotide-phosphate--reduced => Nicotinamide-adenine-dinucleotide-phosphate + L-Proline  (cytoplasm)
   Genes: proC [b0386]

24. succinate semialdehyde dehydrogenase NADP, EC 1.2.1.16, 1.2.1.79
   H2O + Nicotinamide-adenine-dinucleotide-phosphate + Succinic-semialdehyde => 2 H + Nicotinamide-adenine-dinucleotide-phosphate--reduced + Succinate  (cytoplasm)
   Genes: gabD [b2661]

25. Proline dehydrogenase, EC 1.5.-.-, 1.5.99.8
   Flavin-adenine-dinucleotide-oxidized + L-Proline => 1-Pyrroline-5-carboxylate + Flavin-adenine-dinucleotide-reduced + H  (cytoplasm)
   Genes: putA [b1014]

26. succinate semialdehyde dehydrogenase NAD, EC 1.2.1.16, 1.2.1.24
   H2O + Nicotinamide-adenine-dinucleotide + Succinic-semialdehyde => 2 H + Nicotinamide-adenine-dinucleotide--reduced + Succinate  (cytoplasm)

27. spermidine synthase, EC 2.5.1.16
   S-Adenosylmethioninamine + Putrescine => 5-Methylthioadenosine + H + Spermidine  (cytoplasm)
   Genes: speE [b0121]

28. methylthioadenosine nucleosidase, EC 3.2.2.16, 3.2.2.9
   5-Methylthioadenosine + H2O => 5-Methylthio-D-ribose + Adenine  (cytoplasm)
   Genes: mtn [b0159]

29. 5 methylthioribose kinase, EC 2.7.1.100
   5-Methylthio-D-ribose + ATP => 5-Methylthio-5-deoxy-D-ribose-1-phosphate + ADP + H  (cytoplasm)

30. 5 methylthioribose 1 phosphate isomerase, EC 5.3.1.23
   5-Methylthio-5-deoxy-D-ribose-1-phosphate <=> 5-Methylthio-5-deoxy-D-ribulose-1-phosphate  (cytoplasm)

31. 5 Methylthio 5 deoxy D ribulose 1 phosphate dehydratase, EC 4.2.1.109
   5-Methylthio-5-deoxy-D-ribulose-1-phosphate => 2-3-diketo-5-methylthio-1-phosphopentane + H2O  (cytoplasm)

32. 2 3 diketo 5 methylthio 1 phosphopentane degradation reaction
   2-3-diketo-5-methylthio-1-phosphopentane + H2O + O2 => 2-keto-4-methylthiobutyrate + Formate + 2 H + Phosphate  (cytoplasm)

33. 2 3 diketo 5 methylthio 1 phosphopentane degradation reaction
   2-3-diketo-5-methylthio-1-phosphopentane + 3 H2O + 2 Nicotinamide-adenine-dinucleotide => 2-keto-4-methylthiobutyrate + Formate + 4 H + 2 Nicotinamide-adenine-dinucleotide--reduced + Phosphate  (cytoplasm)

34. Glutathionylspermidine synthetase, EC 6.3.1.8, 6.3.1.9
   ATP + Reduced-glutathione + Spermidine => ADP + Glutathionylspermidine + H + Phosphate  (cytoplasm)
   Genes: gss [b2988]

35. Glutathionylspermidine amidase, EC 3.5.1.-, 3.5.1.78
   Glutathionylspermidine + H2O => Reduced-glutathione + Spermidine  (cytoplasm)
   Genes: gss [b2988]

36. Spermidine acetyltransferase, EC 2.3.1.57
   Acetyl-CoA + Spermidine => N1-Acetylspermidine + Coenzyme-A + H  (cytoplasm)
   Genes: speG [b1584]

37. Spermidine acetyltransferase N8, EC 2.3.1.57, 2.6.1.29
   Acetyl-CoA + Spermidine => Coenzyme-A + H + N8-Acetylspermidine  (cytoplasm)
   Genes: speG [b1584]

38. Arginine succinyltransferase, EC 2.3.1.109
   L-Arginine + Succinyl-CoA => Coenzyme-A + H + N2-Succinyl-L-arginine  (cytoplasm)
   Genes: astA [b1747]

39. Succinylarginine dihydrolase, EC 3.5.3.23
   2 H2O + 2 H + N2-Succinyl-L-arginine => CO2 + 2 Ammonium + N2-Succinyl-L-ornithine  (cytoplasm)
   Genes: astB [b1745]

40. Ornithine Decarboxylase, EC 4.1.1.17
   H + Ornithine => CO2 + Putrescine  (cytoplasm)
   Genes: speC [b2965] or speF [b0693]

41. adenosylmethionine decarboxylase, EC 4.1.1.50
   S-Adenosyl-L-methionine + H => S-Adenosylmethioninamine + CO2  (cytoplasm)
   Genes: speD [b0120]

42. aminopeptidase pro gly
   H2O + L-Prolinylglycine => Glycine + L-Proline  (cytoplasm)
   Genes: pepB [b2523] or pepA [b4260] or pepD [b0237] or pepN [b0932]

43. arginine decarboxylase, EC 4.1.1.19
   L-Arginine + H => Agmatine + CO2  (periplasm)
   Genes: speA [b2938]

44. carbamoyl phosphate synthase glutamine hydrolysing, EC 6.3.5.5
   2 ATP + L-Glutamine + H2O + Bicarbonate => 2 ADP + Carbamoyl-phosphate + L-Glutamate + 2 H + Phosphate  (cytoplasm)
   Genes: carA [b0032] and carB [b0033]

Genes: gabT, puuE, patD, argB, argA, argE, argD, astC, speD, speB, argC, pepB, pepA, pepD, pepN, adiA, speA, argH, argG, astA, carA, carB, proA, proB, gss, mtn, argI, argF, speC, speF, putA, proC, patA, astB, astE, astD, speG, speE, gabD

Subsystem: Arginine and Proline Metabolism